IMP biosynthesis via de novo pathway in Cenarchaeum symbiosum (strain A)

Class: Purine metabolism

Sub-pathway: 5-amino-1-(5-phospho-D-ribosyl)imidazole-4-carboxamide from 5-amino-1-(5-phospho-D-ribosyl)imidazole-4-carboxylate
Step 1 of 2: Phosphoribosylaminoimidazole-succinocarboxamide synthase, gene purC (CENSYa_0887), UniProt A0RW02, EC 6.3.2.6
  5-amino-1-(5-phospho-D-ribosyl)imidazole-4-carboxylate + L-aspartate + ATP = (2S)-2-[5-amino-1-(5-phospho-beta-D-ribosyl)imidazole-4-carboxamido]succinate + ADP + phosphate + 2 H(+) [RHEA:22628]
  Evidence for the pathway: by sequence model

Sub-pathway: 5-formamido-1-(5-phospho-D-ribosyl)imidazole-4-carboxamide from 5-amino-1-(5-phospho-D-ribosyl)imidazole-4-carboxamide (formate route)
Step 1 of 1: 5-formaminoimidazole-4-carboxamide-1-(beta)-D-ribofuranosyl 5'-monophosphate synthetase, gene purP (CENSYa_0242), UniProt A0RU67, EC 6.3.4.23
  5-amino-1-(5-phospho-beta-D-ribosyl)imidazole-4-carboxamide + formate + ATP = 5-formamido-1-(5-phospho-D-ribosyl)imidazole-4-carboxamide + ADP + phosphate [RHEA:24836]
  Cofactors: Mg(2+), Mn(2+)
  Evidence for the pathway: by sequence model
